podocalyxin-like 2
KEGG ortholog K06818
Symbol: PODXL2

Functional classification:
KEGG Orthology (KO) > Not Included in Pathway or Brite > Unclassified: signaling and cellular processes > Signaling proteins

Genes in model organisms:
Homo sapiens (human): PODXL2
Mus musculus (house mouse): Podxl2
Rattus norvegicus (rat): Podxl2
Danio rerio (zebrafish): podxl2

References:
Sassetti C et al. Identification of endoglycan, a member of the CD34/podocalyxin family of sialomucins. J Biol Chem 275:9001-10 (2000) PMID:10722749
Kerr SC et al. Endoglycan, a member of the CD34 family of sialomucins, is a ligand for the vascular selectins. J Immunol 181:1480-90 (2008) PMID:18606703
